Organism: Arabidopsis thaliana

Receptors in cell-cell communication lists:
AT1G08590: listed by PlantPhoneDB; from STRING
AT2G23950: listed by PlantPhoneDB; from literature
AT4G28650: listed by PlantPhoneDB; from STRING
BAM1 (Leucine-rich repeat receptor-like serine/threonine-protein kinase BAM1): listed by PlantPhoneDB; from literature
BAM2 (Leucine-rich repeat receptor-like serine/threonine-protein kinase BAM2): listed by PlantPhoneDB; from literature
CLV1 (Receptor protein kinase CLAVATA1): listed by PlantPhoneDB; from STRING
CLV2 (Receptor-like protein CLAVATA2): listed by PlantPhoneDB; from STRING; from literature
CRN (Inactive leucine-rich repeat receptor-like protein kinase CORYNE): listed by PlantPhoneDB; from literature
PXY: listed by PlantPhoneDB; from STRING; from literature
RUL1: listed by PlantPhoneDB; from STRING

Ligand: CLE41
Protein name: CLAVATA3/ESR (CLE)-related protein 41